RHEA:85803: L-oxindolylalanine + L-leucyl-(O-isoindolinone)-L-homoserine + ATP = L-Leu-L-Isd-L-Oid + AMP + diphosphate + H(+)

Participants:
- L-oxindolylalanine [L-oxindolylalanine zwitterion]: CHEBI:234550; formula C11H12N2O3, charge 0; SMILES [NH3+][C@@H](CC1C(=O)Nc2ccccc21)C(=O)[O-]
- L-leucyl-(O-isoindolinone)-L-homoserine [L-leucyl-(O-isoindolinone)-L-homoserine zwitterion]: CHEBI:234545; formula C19H27N3O6, charge 0; SMILES CC(C)C[C@H]([NH3+])C(=O)N[C@@H](CCOc1cc(O)cc2c1C(=O)N[C@@H]2C)C(=O)[O-]
- ATP [ATP(4−)]: CHEBI:30616; formula C10H12N5O13P3, charge -4; SMILES Nc1ncnc2c1ncn2[C@@H]1O[C@H](COP(=O)([O-])OP(=O)([O-])OP(=O)([O-])[O-])[C@@H](O)[C@H]1O
- L-Leu-L-Isd-L-Oid [L-Leu-L-Isd-L-Oid zwitterion]: CHEBI:234551; formula C30H37N5O8, charge 0; SMILES CC(C)C[C@H]([NH3+])C(=O)N[C@@H](CCOc1cc(O)cc2c1C(=O)N[C@@H]2C)C(=O)N[C@@H](CC1C(=O)Nc2ccccc21)C(=O)[O-]
- AMP [adenosine 5'-monophosphate(2−)]: CHEBI:456215; formula C10H12N5O7P, charge -2; SMILES Nc1ncnc2c1ncn2[C@@H]1O[C@H](COP(=O)([O-])[O-])[C@@H](O)[C@H]1O
- diphosphate [diphosphate(3−)]: CHEBI:33019; formula HO7P2, charge -3; SMILES O=P([O-])([O-])OP(=O)([O-])O
- H(+) [hydron]: CHEBI:15378; formula H, charge 1; SMILES [H+]
Reaction SMILES (left to right): [NH3+][C@@H](CC1C(=O)NC2=C1C=CC=C2)C(=O)[O-].CC(C)C[C@H]([NH3+])C(=O)N[C@@H](CCOC1=C2\C(=O)N[C@H](C)\C2=C/C(O)=C\1)C(=O)[O-].NC1=NC=NC2=C1N=CN2[C@@H]1O[C@H](COP(=O)([O-])OP(=O)([O-])OP(=O)([O-])[O-])[C@@H](O)[C@H]1O>>CC(C)C[C@H]([NH3+])C(=O)N[C@@H](CCOC1=C2\C(=O)N[C@H](C)\C2=C/C(O)=C\1)C(=O)N[C@@H](CC1C(=O)NC2=C1C=CC=C2)C(=O)[O-].NC1=NC=NC2=C1N=CN2[C@@H]1O[C@H](COP(=O)([O-])[O-])[C@@H](O)[C@H]1O.O=P([O-])([O-])OP(=O)([O-])O.[H+]
Status: approved, chemically balanced.

Enzymes curated in Swiss-Prot (1 proteins, 1 organisms):
- Coccidioides immitis (strain RS) (Valley fever fungus): cocJ, Amide-bond synthetase cocJ (A0A0E1RWL5; physiological direction left-to-right; experimental; PMID:40387549)

Literature: PMID:40387549
